# Kinetin Predicted Metabolism Pathway (SMP0174589, PW176264)

Organism: Homo sapiens
Category: Metabolic

## Summary
Metabolites of Kinetin are predicted with biotransformer.

## Proteins
Cytochrome P450 3A4 (CYP3A4, P08684)

## Compounds and other labels in the diagram
Kinetin; Nifedipine

## References
PMID 35536252, PMID 11181494, PMID 3460094, PMID 3267210